MNXR165885: aromatic-amino-acid transaminase

Reaction: 2-oxoglutarate (MNXM1368744) + an aromatic L-alpha-amino acid (MNXM152258) = an aromatic oxo-acid (MNXM730323) + L-glutamate (MNXM741173)
Not balanced or not checked.
Compounds:
- 2-oxoglutarate (MNXM1368744; chebi:16810), C5H4O5, charge -2, SMILES O=C([O-])CCC(=O)C(=O)[O-]
- an aromatic L-alpha-amino acid (MNXM152258; chebi:84824), C2H4NO2*, charge 0, SMILES [*][C@H]([NH3+])C(=O)[O-]
- an aromatic oxo-acid (MNXM730323; chebi:73309), C2O3*, charge -1, SMILES [*]C(=O)C(=O)[O-]
- L-glutamate (MNXM741173; chebi:29985), C5H8NO4, charge -1, SMILES [NH3+][C@@H](CCC(=O)[O-])C(=O)[O-]
EC numbers: 2.6.1.57 (aromatic-amino-acid transaminase)

The same reaction in each source database:
- Rhea 17533: an aromatic L-alpha-amino acid + 2-oxoglutarate = an aromatic oxo-acid + L-glutamate
